OptFlux repository model iAbaylyiV4: adenosylcobalamin biosynthesis II (aerobic)
Organism: Acinetobacter baylyi ADP1
8 reactions and 8 genes.
The model file names no subsystems; reactions are grouped by the subsystem or pathway that their identifiers have in BiGG, VMH, KEGG or MetaCyc, so a group may be only a fragment of its pathway.

reaction | equation | compartment | EC | gene rule | PMID
riboflavin kinase | riboflavin + atp ⇌ fmn + adp | cytosol | - | ribF | -
uroporphyrinogen-iii synthase | hydroxymethylbilane ⇌ uroporphyrinogen-iii + h2o | cytosol | - | ACIAD_RS01345 | -
uroporphyrinogen-iii c-methyltransferase | uroporphyrinogen-iii + 2 s-adenosyl-l-methionine → 2 s-adenosyl-homocysteine + dihydrosirohydrochlorin | cytosol | - | cysG | -
glutamate-1-semialdehyde 2,1-aminomutase | glutamate-1-semialdehyde ⇌ 5-amino-levulinate | cytosol | - | hemL | -
porphobilinogen synthase | 2 5-amino-levulinate ⇌ porphobilinogen + 2 h2o | cytosol | - | hemB | -
hydroxymethylbilane synthase | 4 porphobilinogen + h2o → 4 nh4+ + hydroxymethylbilane | cytosol | - | hemC | -
glutamyl trna reductase | nadph + charged glutamate trna ⇌ glutamate trna + nadp + glutamate-1-semialdehyde | cytosol | - | hemA | -
glutamate--trna ligase | glutamate trna + l-glutamate + atp ⇌ amp + pyrophosphate + charged glutamate trna | cytosol | - | gltX | -

Genes: ACIAD_RS01345, hemL, hemA, hemC, gltX, cysG, ribF, hemB